GHS-R1a/D2R heterodimers activation in dopaminergic neurons
Quinpirole ameliorates nigral dopaminergic neuron damage in Parkinson’s disease mouse model through activating GHS-R1a/D2R heterodimers. Ting-ting Tang, et al. Acta Pharmacol Sin. 2023 Aug;44(8):1564-1575. PMC10374575, F6

GHS-R1a and D2R receptors form heterodimers in dopaminergic neurons, GHS-R1a/D2R heterodimers activation upregulates TH expression through CaM-mediated CREB signaling pathway, promotes synthesis and release of DA, and antagonizes MPTP-induced behavioral changes in WT mice.

Automatic matches of the figure's words to Homo sapiens gene names (unchecked): MICE, GAL, TH
